ModelSEED biochemistry: EC 1.21.21

1 reactions.

NADPH + O2 + TCE => NADP + H+ + Cl- + Dichloroacetate
  RXN-9151.c, rxn25396; EC 1.21.21.-; MetaCyc RXN-9151